Diethylstilbestrol
Chrysemys picta, Comparative Toxicogenomics Database, MeSH D004054

Interactions in context:
- Diethylstilbestrol inhibits the reaction [[6-fluorotestosterone co-treated with Norgestrel] binds to and results in increased activity of AR protein] (PMID 33049310)
- Diethylstilbestrol binds to and results in increased activity of ESR1 protein (PMID 33049310)
